Organism: Homo sapiens
Source: MitoCarta3.0 (Rath et al. 2021, PMID:33174596)

Members (10):
- CYC1 (cytochrome c1): (inner membrane)
- MT-CYB (mitochondrially encoded cytochrome b): (inner membrane)
- UQCR10 (ubiquinol-cytochrome c reductase, complex III subunit X): (inner membrane)
- UQCR11 (ubiquinol-cytochrome c reductase, complex III subunit XI): (inner membrane)
- UQCRB (ubiquinol-cytochrome c reductase binding protein): (inner membrane)
- UQCRC1 (ubiquinol-cytochrome c reductase core protein 1): (inner membrane)
- UQCRC2 (ubiquinol-cytochrome c reductase core protein 2): (inner membrane)
- UQCRFS1 (ubiquinol-cytochrome c reductase, Rieske iron-sulfur polypeptide 1): (inner membrane)
- UQCRH (ubiquinol-cytochrome c reductase hinge protein): (inner membrane)
- UQCRQ (ubiquinol-cytochrome c reductase complex III subunit VII): (inner membrane)

Mitochondrial pathway: CIII subunits
Parent terms: is a Complex III
